Organism: Escherichia coli K-12 MG1655
EC: 5.4.99.18
General function: Involved in 5-(carboxyamino)imidazole ribonucleotide mutase activity
Specific function: This subunit can alone transform AIR to CAIR, but in association with purK, which possesses an ATPase activity, an enzyme complex is produced which is capable of converting AIR to CAIR efficiently under physiological condition

## Pathways
purine nucleotides de novo biosynthesis (PW000910); purine nucleotides de novo biosynthesis 1435709748 (PW000960); purine nucleotides de novo biosynthesis 2 (PW002033)

## Metabolites
5-Amino-1-(5-phospho-D-ribosyl)imidazole-4-carboxylate; 5-carboxyamino-1-(5-phospho-D-ribosyl)imidazole; 5-Phosphoribosyl-5-carboxyaminoimidazole; N5-Carboxyaminoimidazole ribonucleotide

## Gene Ontology
Function: carbon-carbon lyase activity; carboxy-lyase activity; catalytic activity; lyase activity; phosphoribosylaminoimidazole carboxylase activity
Process: 'de novo' IMP biosynthetic process; cellular nitrogen compound metabolic process; IMP biosynthetic process; metabolic process; nitrogen compound metabolic process; nucleobase, nucleoside and nucleotide metabolic process; nucleobase, nucleoside, nucleotide and nucleic acid metabolic process; nucleoside phosphate metabolic process; nucleotide metabolic process; purine nucleoside monophosphate biosynthetic process; purine nucleotide biosynthetic process; purine nucleotide metabolic process; purine ribonucleoside monophosphate biosynthetic process

## References
PMID 9278503, PMID 16738553, PMID 10574791, PMID 1534690, PMID 2464576, PMID 2644189

Protein: Phosphoribosylaminoimidazole carboxylase catalytic subunit (purE, b0523, UniProt P0AG18); also called AIR carboxylase, AIRC